Organism: Homo sapiens
Source: HGNC, mainclass

Members (51):
- AQR, BCAS2, BUD31, CACTIN, CCDC12, CDC40, CDC5L, CDK10, CRNKL1, CTNNBL1, CWC15, CWC22, CWC27, DDX41, DHX16, DHX35, DHX8, EFTUD2, FAM32A, FAM50A, FRA10AC1, GPATCH1, GPKOW, HNRNPC, HSPA8, ISY1, LENG1, NOSIP, PLRG1, PPIE, PPIG, PPIL1, PPIL3, PPWD1, PRPF18, PRPF19, PRPF8, RBM22, RNF113A, SAP18, SDE2, SLU7, SNRNP200, SNRNP40, SNW1, SRRM2, STEEP1, SYF2, WDR83, XAB2
- ZNF830

Category: Spliceosomal C complex